A compound

Properties
- Formula: C17H14O6
- Exact mass: 314.079
- Mol weight: 314.2895

Classification
- Lipids > PK  Polyketides > PK12 Flavonoids > PK1211 Flavones and Flavonols

The compound described above: 4',6-Dihydroxy-5,7-dimethoxyflavone
KEGG compound C15100
Also called: 6-Hydroxy-2-(4-hydroxyphenyl)-5,7-dimethoxy-4H-1-benzopyran-4-one

Cross-references
- CAS: 33028-99-8
- PubChem: 17396097
- ChEBI: 79619
- NIKKAJI: J2.792.781E
